Pathway: CTP biosynthesis via de novo pathway
Organism: Coxiella burnetii (strain CbuG_Q212) (Coxiella burnetii (strain Q212))

Class: Pyrimidine metabolism

Sub-pathway: CTP from UDP
Step 2 of 2: CTP synthase, gene pyrG (CbuG_0340), UniProt B6J3W7, EC 6.3.4.2
  UTP + L-glutamine + ATP + H2O = CTP + L-glutamate + ADP + phosphate + 2 H(+) [RHEA:26426]
  L-glutamine + H2O = L-glutamate + NH4(+) [RHEA:15889]
  UTP + NH4(+) + ATP = CTP + ADP + phosphate + 2 H(+) [RHEA:16597]
  Regulation: Allosterically activated by GTP, when glutamine is the substrate; GTP has no effect on the reaction when ammonia is the substrate. The allosteric effector GTP functions by stabilizing the protein conformation that binds the tetrahedral intermediate(s) formed during glutamine hydrolysis. Inhibited by the product CTP, via allosteric rather than competitive inhibition.
  Evidence for the pathway: by sequence model
